# 9alpha-Fluoro-11beta,17alpha,21-trihydroxypregna-1,4-diene-3,20-dione 21-acetate
KEGG compound C14636
Also called: Isoflupredone acetate; U-6013

[Properties]
  Formula: C23H29FO6
  Exact mass: 420.1948
  Mol weight: 420.4712

[Comment]
  Same as: D04627

[Cross-references]
  CAS: 338-98-7
  PubChem: 17395636
  ChEBI: 34517
  NIKKAJI: J5.683I
